Protein: RAG2 (recombination activating 2)
Species: Homo sapiens
Database: PhosphoSitePlus regulatory sites
Protein type: Cell development/differentiation; Histone-binding; Lipid-binding
UniProt: P55895

Modified sites with a known effect (1):
- T490 phosphorylation: EIARALHtPQRVLPL | domain RAG2_PHD | function: protein degradation; molecular association, regulation; ubiquitination | process: carcinogenesis, altered | protein binding: SKP2 (induced) | note: RAG2 T490A mutation induces lymphoid malignancies | PMID 15949444; 21349429
